Pathway figure: Regulation of HIF-1A pathway at different levels
Paper: HIF-1α pathway: role, regulation and intervention for cancer therapy. Georgina N. Masoud, et al. Acta Pharm Sin B. 2015 Sep;5(5):378-389. PMC4629436, F3
Candidate Homo sapiens genes, from OCR of the figure and alias matching: MTOR, VHL, MDM2

Caption: Regulation of HIF-1α pathway at different levels. (a) Growth factors related pathways; (b) pVHL related pathways; (c) FIH-1 pathway; (d) Mdm2-p53 mediated ubiquitination and proteasomal degradation pathway; (e) Hsp90. Ras/Raf/MEK: Rat sarcoma/rapidly accelerated fibrosarcoma/MAPK/ERK kinase. These pathways regulate HIF-1α activity by regulating HIF-1α synthesis (a), HIF-1α stability (b, d, e), or HIF-1α transactivation (e, c).
